One subsystem of Curated model of A. baumannii ATCC 19606 (BioModels MODEL2406250008), a genome-scale metabolic model of Acinetobacter baumannii ATCC 19606 = CIP 70.34 = JCM 6841: 3 reactions and 1 gene.

- 2 NADPH + 2 H+ + Trinitrotoluene => H2O + 2 NADP+ + 4-Hydroxylamino-2,6-dinitrotoluene in the cytoplasm. Trinitrotoluene + 2 NADPH + 2 H+ REVERSIBLE_RXN_SIGN 4-Hydroxylamino-2,6-dinitrotoluene + 2 NADP+ + H2O Trinitrotoluene + 2 NADPH + 2 H+ (EC 1.-.-.-), encoded by PROKKA_02532.
- 2 NADH + 2 H+ + Trinitrotoluene => H2O + 2 NAD+ + 4-Hydroxylamino-2,6-dinitrotoluene in the cytoplasm. Trinitrotoluene + 2 NADH + 2 H+ REVERSIBLE_RXN_SIGN 4-Hydroxylamino-2,6-dinitrotoluene + 2 NAD+ + H2O Trinitrotoluene + 2 NADH + 2 H+ (EC 1.-.-.-), encoded by PROKKA_02532.
- 2 NADH + 2 H+ + Trinitrotoluene <=> H2O + 2 NAD+ + 2-Hydroxylamino-4,6-dinitrotoluene in the cytoplasm. Trinitrotoluene + 2 NADH + 2 H+ REVERSIBLE_RXN_SIGN 2-Hydroxylamino-4,6-dinitrotoluene + 2 NAD+ + H2O Trinitrotoluene + 2 NADH + 2 H+ (EC 1.-.-.-), encoded by PROKKA_02532.

Subsystem: Nitrotoluene degradation; rn01120 Microbial metabolism in diverse environments